L-rhamnose degradation in Bacteroides thetaiotaomicron (strain ATCC 29148 / DSM 2079 / JCM 5827 / CCUG 10774 / NCTC 10582 / VPI-5482 / E50)

Class: Carbohydrate degradation

Sub-pathway: glycerone phosphate from L-rhamnose
Step 1 of 3: L-rhamnose isomerase, gene rhaA (BT_3764), UniProt Q8A1A2, EC 5.3.1.14
  L-rhamnopyranose = L-rhamnulose [RHEA:23160]
  Cofactors: Mn(2+)
  Location: Cytoplasm
  Function: Catalyzes the interconversion of L-rhamnose and L-rhamnulose.
  Evidence for the pathway: by sequence model
Step 2 of 3: Rhamnulokinase, gene rhaB (BT_3763), UniProt Q8A1A3, EC 2.7.1.5
  L-rhamnulose + ATP = L-rhamnulose 1-phosphate + ADP + H(+) [RHEA:20117]
  Cofactors: Mg(2+)
  Function: Involved in the catabolism of L-rhamnose (6-deoxy-L-mannose). Catalyzes the transfer of the gamma-phosphate group from ATP to the 1-hydroxyl group of L-rhamnulose to yield L-rhamnulose 1-phosphate.
  Evidence for the pathway: by sequence model
Step 3 of 3: Rhamnulose-1-phosphate aldolase, gene rhaD (BT_3766), UniProt Q8A1A0, EC 4.1.2.19
  L-rhamnulose 1-phosphate = (S)-lactaldehyde + dihydroxyacetone phosphate [RHEA:19689]
  Cofactors: Zn(2+)
  Location: Cytoplasm
  Evidence for the pathway: by sequence model
